Organism: Erythrobacter litoralis (strain HTCC2594)

Sub-pathway: (R)-pantoate from 3-methyl-2-oxobutanoate
Step 1 of 2: 3-methyl-2-oxobutanoate hydroxymethyltransferase, gene panB (ELI_05345), UniProt Q2NAY0, EC 2.1.2.11
  (6R)-5,10-methylene-5,6,7,8-tetrahydrofolate + 3-methyl-2-oxobutanoate + H2O = 2-dehydropantoate + (6S)-5,6,7,8-tetrahydrofolate [RHEA:11824]
  Cofactors: Mg(2+)
  Location: Cytoplasm
  Evidence for the pathway: by sequence model

Sub-pathway: (R)-pantothenate from (R)-pantoate and beta-alanine
Step 1 of 1: Pantothenate synthetase, gene panC (ELI_13700), UniProt Q2N659, EC 6.3.2.1
  (R)-pantoate + beta-alanine + ATP = (R)-pantothenate + AMP + diphosphate + H(+) [RHEA:10912]
  Location: Cytoplasm
  Function: Catalyzes the condensation of pantoate with beta-alanine in an ATP-dependent reaction via a pantoyl-adenylate intermediate.
  Evidence for the pathway: by sequence model

Pathway: (R)-pantothenate biosynthesis (cofactor biosynthesis) in Erythrobacter litoralis (strain HTCC2594).
